Pathway: L-methionine biosynthesis via de novo pathway
Organism: Shewanella baltica (strain OS185)

Class: Amino-acid biosynthesis

Sub-pathway: O-succinyl-L-homoserine from L-homoserine
Step 1 of 1: Homoserine O-succinyltransferase, gene metAS (Shew185_1488), UniProt A6WLE9, EC 2.3.1.46
  L-homoserine + succinyl-CoA = O-succinyl-L-homoserine + CoA [RHEA:22008] PMID:28581482
  Location: Cytoplasm
  Evidence for the pathway: by sequence model
